Pathway: UMP biosynthesis via de novo pathway
Organism: Trichodesmium erythraeum (strain IMS101)

Class: Pyrimidine metabolism

Sub-pathway: (S)-dihydroorotate from bicarbonate
Step 2 of 3: Aspartate carbamoyltransferase catalytic subunit, gene pyrB (Tery_4368), UniProt Q10WL4, EC 2.1.3.2
  carbamoyl phosphate + L-aspartate = N-carbamoyl-L-aspartate + phosphate + H(+) [RHEA:20013]
  Evidence for the pathway: by sequence model

Sub-pathway: orotate from (S)-dihydroorotate (quinone route)
Step 1 of 1: Dihydroorotate dehydrogenase (quinone), gene pyrD (Tery_2007), UniProt Q113R9, EC 1.3.5.2
  (S)-dihydroorotate + a quinone = orotate + a quinol [RHEA:30187]
  Cofactors: FMN
  Location: Cell membrane; Peripheral membrane protein
  Evidence for the pathway: by sequence model

Sub-pathway: UMP from orotate
Step 2 of 2: Orotidine 5'-phosphate decarboxylase, gene pyrF (Tery_0446), UniProt Q119B9, EC 4.1.1.23
  orotidine 5'-phosphate + H(+) = UMP + CO2 [RHEA:11596]
  Evidence for the pathway: by sequence model
